mitochondrial inner membrane scaffold 1
KEGG ortholog K29268
Symbol: FAM210A, MIMS1

## Diseases
Spondyloepimetaphyseal dysplasia (H02187)

## Functional classification
KEGG Orthology (KO) > Brite Hierarchies > Protein families: genetic information processing > Mitochondrial biogenesis
Mitochondrial biogenesis > Mitochondrial protein import machinery > Inner mambrane > Other inner membrane factors
Mitochondrial biogenesis > Mitochondrial quality control factors > Mitochondrial dynamics > Morphogenesis factors

## Genes in model organisms
Homo sapiens (human): MIMS1
Mus musculus (house mouse): Mims1
Drosophila melanogaster (fruit fly): CG14613
Rattus norvegicus (rat): Mims1
Danio rerio (zebrafish): mims1b, mims1a

## References
Qiu J et al. FAM210A is essential for cold-induced mitochondrial remodeling in brown adipocytes. Nat Commun 14:6344 (2023) PMID:37816711
Tanaka KI et al. FAM210A is a novel determinant of bone and muscle structure and strength. Proc Natl Acad Sci U S A 115:E3759-E3768 (2018) PMID:29618611
